L-methionine biosynthesis via de novo pathway in Vibrio parahaemolyticus serotype O3:K6 (strain RIMD 2210633)

Class: Amino-acid biosynthesis

Sub-pathway: L-methionine from L-homocysteine (MetE route)
Step 1 of 1: 5-methyltetrahydropteroyltriglutamate--homocysteine methyltransferase, gene metE (VP1974), UniProt Q87NA1, EC 2.1.1.14
  5-methyltetrahydropteroyltri-L-glutamate + L-homocysteine = tetrahydropteroyltri-L-glutamate + L-methionine [RHEA:21196]
  Cofactors: Zn(2+)
  Function: Catalyzes the transfer of a methyl group from 5-methyltetrahydrofolate to homocysteine resulting in methionine formation.
  Evidence for the pathway: by sequence model

Sub-pathway: L-methionine from L-homocysteine (MetH route)
Step 1 of 1: Methionine synthase, gene metH (VP2717), UniProt Q87L95, EC 2.1.1.13
  (6S)-5-methyl-5,6,7,8-tetrahydrofolate + L-homocysteine = (6S)-5,6,7,8-tetrahydrofolate + L-methionine [RHEA:11172]
  Cofactors: methylcob(III)alamin, Zn(2+)
  Function: Catalyzes the transfer of a methyl group from methyl-cobalamin to homocysteine, yielding enzyme-bound cob(I)alamin and methionine. Subsequently, remethylates the cofactor using methyltetrahydrofolate (By similarity).

Sub-pathway: O-succinyl-L-homoserine from L-homoserine
Step 1 of 1: Homoserine O-succinyltransferase, gene metAS (VP1751), UniProt Q87NW7, EC 2.3.1.46
  L-homoserine + succinyl-CoA = O-succinyl-L-homoserine + CoA [RHEA:22008]
  Location: Cytoplasm
  Evidence for the pathway: by sequence model
